Organism: Mus musculus
Source: PhosphoSitePlus regulatory sites

Modified sites with a known effect (1):
- T1061 phosphorylation: KMDWIFHtIKQHALN | function: enzymatic activity, inhibited; protein conformation; phosphorylation | note: inhibits AKT phosphorylation | PMID 38060450

Protein: Pik3ca (phosphatidylinositol-4,5-bisphosphate 3-kinase catalytic subunit alpha)
Protein type: Carbohydrate Metabolism - inositol phosphate; EC 2.7.1.153; EC 2.7.11.1; KINASE; Kinase, lipid; Motility/polarity/chemotaxis; Oncoprotein; Protein kinase, Ser/Thr (non-receptor)
UniProt: P42337
